# pyocin S2 immunity protein (imm2, PA1151)

Organism: Pseudomonas aeruginosa PAO1
Location: Cytoplasmic
General function: bacteriocin immunity
Specific function: toxic substance binding

## Gene Ontology
Function: toxic substance binding
Process: bacteriocin immunity